# Interferon tau-2 (gene IFNT2, UniProt P56830, BMDBP01829, locus 8q15)

Organism: Bos taurus
Type: enzyme
General function: Involved in cytokine activity
Specific function: Paracrine hormone primarily responsible for maternal recognition of pregnancy. Interacts with endometrial receptors, probably type I interferon receptors, and blocks estrogen receptor expression, preventing the estrogen-induced increase in oxytocin receptor expression in the endometrium. This results in the suppression of the pulsatile endometrial release of the luteolytic hormone prostaglandin F2-alpha, hindering the regression of the corpus luteum (luteolysis) and therefore a return to ovarian cyclicity. This, and a possible direct effect of IFN-tau on prostaglandin synthesis, leads in turn to continued ovarian progesterone secretion, which stimulates the secretion by the endometrium of the nutrients required for the growth of the conceptus. In summary, displays particularly high antiviral and antiproliferative potency concurrently with particular weak cytotoxicity, high antiluteolytic activity and immunomodulatory properties. In contrast with other IFNs, IFN-tau is not virally inducible.

## Associated metabolites
Oxytocin